WBP1 (SGD:S000000728)
GO-CAM causal activity model. Organism: Saccharomyces cerevisiae S288C.

Annotated activities:
- WBP1 has glycosyltransferase activity [PMID 1600939]
- WBP1 acts in protein N-linked glycosylation [PMID 9405463]
Other statements:
- WBP1 (contributes to oligosaccharyl transferase activity) [PMID 1600939]
- WBP1 (located in endoplasmic reticulum membrane) [PMID 12974639]
- WBP1 (located in endoplasmic reticulum) [PMID 1724755]
- WBP1 (located in nuclear envelope) [PMID 1724755]
- WBP1 (part of oligosaccharyltransferase complex) [PMID 10358084]